EC 6.1.1.19: arginine-tRNA ligase (BRENDA) (part 2 of 4)
Reaction: ATP + L-arginine + tRNAArg = AMP + diphosphate + L-arginyl-tRNAArg

Inhibitors (-):
- 2'-methoxyadenosine 5'-triphosphate; Escherichia coli [Gerlo 1982]
- 2-Aminopurine riboside 5'-triphosphate; Escherichia coli [Gerlo 1982]
- 3'-Deoxyadenosine 5'-triphosphate; Saccharomyces pastorianus [Freist 1978, Freist 1981]
- 6-N-Benzyladenosine 5'-triphosphate; Saccharomyces pastorianus, Escherichia coli [Freist 1981, Gerlo 1982]
- 8-azido-ATP; Escherichia coli [Charlier 1979]
- 8-azidoadenosine 5'-triphosphate; Escherichia coli [Gerlo 1982]
- 8-bromoadenosine 5'-triphosphate; Saccharomyces pastorianus, Escherichia coli [Freist 1978, Freist 1981, Gerlo 1982]
- adenosine 5'-[alpha,beta-methylene]triphosphate; Saccharomyces pastorianus [Thiebe 1983]
- ADP; Geobacillus stearothermophilus [Godeau 1980]
- AMP; Mycolicibacterium smegmatis [Char 1986]
- argininosuccinate; Escherichia coli [Williams 1973b]
- Arginyl hydroxamate; Saccharomyces pastorianus [Thiebe 1983]
- citrulline; Escherichia coli [Williams 1973b]
- diphosphate; Mycolicibacterium smegmatis [Char 1986]
- diphosphate (50% inhibition at 0.033 mM (free enzyme), at 0.040 (complexed enzyme)); Rattus norvegicus [Vellekamp 1985]
- hemin (hemin induces a dimeric form of the enzyme that is thus rendered enzymatically dead as it is unable to recognize its cognate tRNAarg); Plasmodium falciparum [Jain 2016]
- hemin (hemin is a protoporphyrin containing a ferric iron in the center. ArgRS Cys115 acts as a specific axial ligand of hemin binding that is located in the Add1 domain, but hemin binding to Cys115 is not responsible for the inhibition of enzymatic activity. Hemin inhibits the catalytic activity of full-length and N-terminal 72-amino acid-truncated hcArgRSs by blocking amino acid activation. Hemin induces oligomerization of both the isolated Add1 domain and the wild type enzyme, which might account for the inhibition of catalytic activity. Km values for tRNAArg, arginine, and ATP in the presence of hemin are not altered, but kcat values dramatically decrease compared with those in the absence of hemin, kinetic analysis, overview); Homo sapiens [Yang 2010]
- homoarginine; Escherichia coli [Charlier 1979]
- K2SO4 (45 mM); Escherichia coli [Airas 2006]
- KCl; Escherichia coli [Airas 2006]
- KCl (50% inhibition: at 150 mM (free enzyme), at 180 mM (complexed enzyme)); Rattus norvegicus [Vellekamp 1985]
- NaCl (50% inhibition at 100 mM, recombinant HIS-/thioredoxin-tagged enzyme); Canavalia ensiformis [Hogg 2008]
- ornithine; Escherichia coli [Williams 1973b]
- p-hydroxymercuribenzoate (tRNA or DTT protects against heat inactivation); Escherichia coli [Charlier 1979]
- Periodate-oxidized tRNA; Geobacillus stearothermophilus [Godeau 1980]
- Periodate-oxidized tRNA mixed type non-competitive, irreversible; Escherichia coli [Gerlo 1979]
- purine riboside; Escherichia coli [Gerlo 1982]
- purine-riboside 5'-triphosphate; Saccharomyces pastorianus [Freist 1978]
- RNA minihelix; Cricetulus sp. [Guigou 2005]
- RNAi; Caenorhabditis elegans [Anderson 2009]

Ki:
- 150 mM for KCl (free enzyme); Rattus norvegicus [Vellekamp 1985]
- 180 mM for KCl (complexed enzyme); Rattus norvegicus [Vellekamp 1985]

IC50:
- 0.002 mM for hemin (pH and temperature not specified in the publication); Plasmodium falciparum [Jain 2016]
- 160 mM for KCl; Escherichia coli [Airas 2006]

KM:
- Km values for ATP and L-arginine for 26 mutants; Saccharomyces cerevisiae [Geslain 2000]
- Km values for ATP and L-arginine for several mutants and revertants; Cricetulus griseus [Lazard 2000]
- Km values for aminoacylation of various amino acids with tRNAArg-C-C-A and tRNAArg-C-C-A(3'NH2); Saccharomyces cerevisiae [Freist 1989]
- Km values for tRNAArg, arginine, and ATP in the presence of hemin are not altered, but kcat values dramatically decrease compared with those in the absence of hemin, kinetic analysis, overview; Homo sapiens [Yang 2010]
- Km values for the wild type and mutant enzymes using tRNAArg with different nucleotides at position 20; Thermus thermophilus [Shimada 2001b]
- addition of MtArgRS to MtSerRS leads to an almost 4fold increase in the catalytic efficiency of serine attachment to tRNA, also under conditions of elevated temperature and osmolarity, but has no effect on the activity of MtArgRS, steady-state kinetic analyses, overview; Methanothermobacter thermautotrophicus [Godinic-Mikulcic 2011]
- effect on the Km of several variations of the tRNAArg sequence; Escherichia coli [Kiga 2001]
- 0.00005 mM for tRNAArg (37°C, pH 7.5, arginylation, full-length enzyme); Homo sapiens [Ling 2005]
- 0.00005-0.0006 mM for tRNAArg (pH 7.4); Geobacillus stearothermophilus [Godeau 1980]
- 0.000098 mM for tRNAArg (37°C, pH 7.5, arginylation, mutant enzyme DELTA1-72); Homo sapiens [Ling 2005]
- 0.0001-0.0002 mM for tRNAArg; Mycolicibacterium smegmatis [Char 1986]
- 0.00018 mM for tRNAArg (ATP-diphosphate exchange, pH 6.0); Geobacillus stearothermophilus [Parfait 1972]
- 0.0002 mM for tRNAArg (substrate from E. coli, , ATP-diphosphate exchange, pH 6.0); Geobacillus stearothermophilus [Parfait 1972]
- 0.00028 mM for tRNAArgIII (aminoacylation); Saccharomyces pastorianus [Gangloff 1976]
- 0.00029 mM for tRNAArg(ACG) (tRNA from Escherichia coli, pH and temperature not specified in the publication); Escherichia coli [Aldinger 2012]
- 0.00031 mM for tRNAArg (aminoacylation); Geobacillus stearothermophilus [Parfait 1972]
- 0.00032 mM for tRNAArg (25°C, pH 7.5, native tRNAArg from beef liver, wild type enzyme); Cricetulus sp. [Guigou 2004]
- 0.00039 mM for tRNAArg (25°C, pH 7.5, native tRNAArg from beef liver, mutant enzyme DELTA1-73); Cricetulus sp. [Guigou 2004]
- 0.00044 mM for tRNAArg (argS1 mutant, pH 7.5, 37°C); Escherichia coli [Kiga 2001]
- 0.0006 mM for Arg; Mycolicibacterium smegmatis [Char 1986]
- 0.0007 mM for L-arginine (ATP-diphosphate exchange reaction, pH 8, 25°C); Cricetulus griseus [Lazard 2000]
- 0.00086 mM for tRNAArg ACG (pH 7.5, 30°C, recombinant detagged enzyme); Canavalia ensiformis [Hogg 2008]
- 0.001 mM for L-arginine (ATP-diphosphate exchange reaction, pH 8, 55°C); Geobacillus stearothermophilus [Li 2003]
- 0.001 mM for tRNAArg (pH 7.5, 37°C); Escherichia coli [Kiga 2001]
- 0.001-0.002 mM for Arg; Geobacillus stearothermophilus [Godeau 1980]
- 0.0013 mM for L-arginine (aminoacylation reaction, pH 8, 25°C); Cricetulus griseus [Lazard 2000]
- 0.0014 mM for tRNAArg(ACG) (tRNA from Glycine max, pH and temperature not specified in the publication); Canavalia ensiformis [Aldinger 2012]
- 0.0015 mM for Arg (aminoacylation); Saccharomyces pastorianus [Gangloff 1976]
- 0.0017 mM for tRNAArg (aminoacylation reaction, pH 8, 37°C); Geobacillus stearothermophilus [Li 2003]
- 0.0017 mM for tRNAArg(ACG) (tRNA from Glycine max, pH and temperature not specified in the publication); Glycine max [Aldinger 2012]
- 0.00184 mM for tRNAArg ACG (pH 7.5, 30°C, recombinant HIS-/thioredoxin-tagged enzyme); Canavalia ensiformis [Hogg 2008]
- 0.0019 mM for Arg (aminoacylation); Geobacillus stearothermophilus [Parfait 1972]
- 0.0019 mM for tRNAArg (transfer RNA isoacceptor for arginine UCU); Escherichia coli [Yao 2004]
- 0.0022 mM for L-arginine (assay method, aminoacylation of transcript tRNA with [14C]-labelled amino acid); Glycine max [Igloi 2009]
- 0.0022 mM for tRNAArg(ACG) (tRNA from Escherichia coli, pH and temperature not specified in the publication); Canavalia ensiformis [Aldinger 2012]
- 0.0023 mM for L-arginine (ATP-diphosphate exchange reaction, pH 8, 37°C); Cricetulus griseus [Lazard 2000]
- 0.0023 mM for tRNAArg (mutant W162A, pH 7.4, 37ºC); Escherichia coli [Zhang 1998]
- 0.0024 mM for L-arginine (aminoacylation reaction, pH 8, 37°C); Cricetulus griseus [Lazard 2000]
- 0.0024 mM for tRNAArg(ACG) (tRNA from Escherichia coli, pH and temperature not specified in the publication); Glycine max [Aldinger 2012]
- 0.0025 mM for tRNAArg (Arg, , ATP-diphosphate exchange); Saccharomyces pastorianus [Gangloff 1976]
- 0.0025 mM for tRNAArg (aminoacylation reaction); Escherichia coli [Zhang 1999]
- 0.0025 mM for tRNAArg (pH 7.4, 37ºC); Escherichia coli [Zhang 1998]
- 0.0025 mM for tRNAArg (pH 7.4, ATP-diphosphate exchange); Geobacillus stearothermophilus [Parfait 1972]
- 0.0025 mM for tRNAArg (transfer RNA isoacceptor for arginine UCU); Escherichia coli [Yao 2004]
- 0.0026 mM for tRNAArg (tRNAArgCCU, wild-type ArgRS); Pyrococcus horikoshii [Konno 2009]
- 0.0029 mM for tRNAArg (aminoacylation reaction, pH 8, 55°C); Geobacillus stearothermophilus [Li 2003]
- 0.003 mM for L-arginine (assay method, aminoacylation of [32P]-labelled transcript tRNA); Glycine max [Igloi 2009]
- 0.003 mM for tRNAArg (aminoacylation reaction, 4-fluorotryptophan-labeled enzyme); Escherichia coli [Zhang 1999]
- 0.003 mM for tRNAArg (aminoacylation, native enzyme); Escherichia coli [Eriani 1990]
- 0.0032 mM for tRNAArg (aminoacylation reaction, pH 8, 25°C); Cricetulus griseus [Lazard 2000]
- 0.0033 mM for Arg (complexed enzyme); Rattus norvegicus [Vellekamp 1985]
- 0.0035 mM for L-arginine (37°C, pH 7.5, arginylation, full-length enzyme); Homo sapiens [Ling 2005]
- 0.0036 mM for tRNAArg (substrate from E. coli, , ATP-diphosphate exchange, pH 7.4); Geobacillus stearothermophilus [Parfait 1972]
- 0.0038 mM for tRNAArg (tRNAArgCCU, mutant DELTANArgRS); Pyrococcus horikoshii [Konno 2009]
- 0.004 mM for tRNAArg (free enzyme); Rattus norvegicus [Vellekamp 1985]
- 0.0041 mM for tRNAArg(ACG) (tRNA from Glycine max. pH and temperature not specified in the publication); Escherichia coli [Aldinger 2012]
- 0.0042 mM for tRNAArg (aminoacylation, mutant enzyme); Escherichia coli [Eriani 1990]
- 0.0044 mM for tRNAArg (aminoacylation reaction, pH 8, 37°C); Cricetulus griseus [Lazard 2000]
- 0.0045 mM for Arg (free enzyme); Rattus norvegicus [Vellekamp 1985]
- 0.00466 mM for tRNAArg (pH 7.5, 50°C, recombinant MtArgRS); Methanothermobacter thermautotrophicus [Godinic-Mikulcic 2011]
- 0.00477 mM for tRNAArg (pH 7.5, 50°C, recombinant MtArgRS in presence of recombinant MtSerRS); Methanothermobacter thermautotrophicus [Godinic-Mikulcic 2011]
- 0.0048 mM for L-arginine (37°C, pH 7.5, arginylation, mutant enzyme DELTA1-72); Homo sapiens [Ling 2005]
- 0.0057 mM for L-arginine (aminoacylation reaction, pH 8, 37°C); Geobacillus stearothermophilus [Li 2003]
- 0.0065 mM for L-arginine (pH 7.5, 37°C, recombinant, truncated DELTANhcArgRS, absence of hemin); Homo sapiens [Yang 2010]
- 0.0073 mM for L-arginine (mutant W162A, pH 7.4, 37ºC); Escherichia coli [Zhang 1998]
- 0.0074 mM for L-arginine (ATP-diphosphate exchange reaction, pH 8, 37°C); Geobacillus stearothermophilus [Li 2003]
- 0.0078 mM for L-arginine (assay method, aminoacylation of [32P]-labelled transcript tRNA); Canavalia ensiformis [Igloi 2009]
- 0.0078 mM for L-arginine (pH 7.5, 37°C, recombinant, truncated DELTANhcArgRS, presence of hemin); Homo sapiens [Yang 2010]
- 0.0081 mM for tRNAArg (pH 7.5, 37°C, recombinant, truncated DELTANhcArgRS, presence of hemin, Escherichia coli tRNAArg); Homo sapiens [Yang 2010]
- 0.009 mM for Arg (aminoacylation, native enzyme); Escherichia coli [Eriani 1990]
- 0.0094 mM for L-arginine (aminoacylation reaction, pH 8, 55°C); Geobacillus stearothermophilus [Li 2003]
- 0.0096 mM for tRNAArg (pH 7.5, 37°C, recombinant, truncated DELTANhcArgRS, absence of hemin, Escherichia coli tRNAArg); Homo sapiens [Yang 2010]
- 0.0098 mM for tRNAArg (adenine at position 20 of the tRNAArg is required for activity, pH 7.5, 65°C); Thermus thermophilus [Shimada 2001b]
- 0.011 mM for Arg (aminoacylation and ATP-diphosphate exchange, mutant enzyme); Escherichia coli [Eriani 1990]
- 0.011 mM for Arg (aminoacylation of tRNAArg-C-C-A, Arg); Saccharomyces cerevisiae [Freist 1989]
- 0.012 mM for L-arginine (aminoacylation reaction); Escherichia coli [Zhang 1999]
- 0.012 mM for L-arginine (pH 7.4, 37ºC); Escherichia coli [Zhang 1998]
- 0.0137 mM for L-arginine (aminoacylation reaction, 4-fluorotryptophan-labeled enzyme); Escherichia coli [Zhang 1999]
- 0.0164 mM for L-arginine (pH 7.5, 30°C, recombinant HIS-/thioredoxin-tagged enzyme); Canavalia ensiformis [Hogg 2008]
- 0.0196 mM for L-arginine (assay method, aminoacylation of transcript tRNA with [14C]-labelled amino acid); Canavalia ensiformis [Igloi 2009]
- 0.0196 mM for L-arginine (pH 7.5, 30°C, recombinant detagged enzyme); Canavalia ensiformis [Hogg 2008]
- 0.022 mM for Arg (aminoacylation of tRNAArg-C-C-A(3'NH2)); Saccharomyces cerevisiae [Freist 1989]
- 0.028 mM for tRNAArg (complexed enzyme); Rattus norvegicus [Vellekamp 1985]
- 0.0453 mM for L-canavanine (assay method, aminoacylation of transcript tRNA with [14C]-labelled amino acid); Glycine max [Igloi 2009]
- 0.0454 mM for L-canavanine (assay method, aminoacylation of [32P]-labelled transcript tRNA); Glycine max [Igloi 2009]
- 0.05 mM for diphosphate (ATP-diphosphate exchange); Saccharomyces pastorianus [Gangloff 1976]
- 0.1 mM for 3'-Methoxyadenosine 5'-triphosphate (aminoacylation); Escherichia coli [Gerlo 1982]
- 0.11 mM for Arg (ATP-diphosphate exchange); Escherichia coli [Eriani 1990]
- 0.15 mM for Arg (2'-deoxyadenosine 5'-triphosphate, , aminoacylation); Escherichia coli [Gerlo 1982]
- 0.15 mM for Arg (ATP-diphosphate exchange, native enzyme); Escherichia coli [Eriani 1990]
- 0.186 mM for ATP (pH 7.5, 30°C, recombinant detagged enzyme); Canavalia ensiformis [Hogg 2008]
- 0.19 mM for ATP (aminoacylation reaction, pH 8, 25°C); Cricetulus griseus [Lazard 2000]
- 0.2 mM for tubercidin 5'-triphosphate (formycin 5'-triphosphate, 2'-deoxyadenosine 5'-triphosphate, 3'-O-methyladenosine 5'-triphosphate); Saccharomyces pastorianus [Freist 1978]
- 0.2 mM for tubercidin 5'-triphosphate (tubercidine 5'-triphosphate, , aminoacylation); Escherichia coli [Gerlo 1982]
- 0.207 mM for ATP (pH 7.5, 30°C, recombinant HIS-/thioredoxin-tagged enzyme); Canavalia ensiformis [Hogg 2008]
- 0.24 mM for ATP (aminoacylation reaction, pH 8, 37°C); Cricetulus griseus [Lazard 2000]
- 0.3 mM for ATP (2'-O-methyladenosine 5'-triphosphate); Saccharomyces pastorianus [Freist 1978]
- 0.3 mM for ATP (aminoacylation); Saccharomyces pastorianus [Gangloff 1976]
- 0.4 mM for tubercidin 5'-triphosphate (3'-methoxyadenosine 5'-triphosphate, , NTP-diphosphate exchange); Escherichia coli [Gerlo 1982]
- 0.4 mM for tubercidin 5'-triphosphate (ATP); Mycolicibacterium smegmatis [Char 1986]
- 0.41 mM for ATP (free enzyme); Rattus norvegicus [Vellekamp 1985]
- 0.43 mM for ATP (complexed enzyme); Rattus norvegicus [Vellekamp 1985]
- 0.45 mM for tRNAArg (25°C, pH 7.5, tRNAArg from Saccharomyces cerevisiae, aminoacylation); Cricetulus sp. [Guigou 2005]
- 0.5 mM for 3'-Deoxyadenosine 5'-triphosphate (aminoacylation); Escherichia coli [Gerlo 1982]
- 0.501 mM for ATP (pH 7.5, 37°C, recombinant, truncated DELTANhcArgRS, absence of hemin); Homo sapiens [Yang 2010]
- 0.529 mM for ATP (pH 7.5, 37°C, recombinant, truncated DELTANhcArgRS, presence of hemin); Homo sapiens [Yang 2010]
- 0.53 mM for tRNAArg (25°C, pH 7.5, mammalian tRNAArg, aminoacylation); Cricetulus sp. [Guigou 2005]
- 0.54 mM for ATP (aminoacylation); Geobacillus stearothermophilus [Parfait 1972]
- 0.671 mM for ATP (37°C, pH 7.5, arginylation, mutant enzyme DELTA1-72); Homo sapiens [Ling 2005]
- 0.7 mM for Arg (aminoacylation, native enzyme); Escherichia coli [Eriani 1990]
- 0.84 mM for ATP (mutant W162A, pH 7.4, 37ºC); Escherichia coli [Zhang 1998]
- 0.9 mM for ATP (aminoacylation reaction); Escherichia coli [Zhang 1999]
- 0.9 mM for ATP (pH 7.4, 37ºC); Escherichia coli [Zhang 1998]
- 0.91 mM for ATP (37°C, pH 7.5, arginylation, full-length enzyme); Homo sapiens [Ling 2005]
- 1 mM for ATP; Geobacillus stearothermophilus [Godeau 1980]
- 1 mM for ATP (aminoacylation reaction, pH 8, 55°C); Geobacillus stearothermophilus [Li 2003]
- 1.2 mM for ATP (aminoacylation); Escherichia coli [Gerlo 1982]
- 1.29 mM for ATP (ATP-diphosphate exchange reaction, pH 8, 55°C); Geobacillus stearothermophilus [Li 2003]
- 1.3 mM for 2-Chloroadenosine 5'-triphosphate (NTP-diphosphate exchange); Escherichia coli [Gerlo 1982]
- 1.3 mM for ATP (aminoacylation reaction, pH 8, 37°C); Geobacillus stearothermophilus [Li 2003]
- 1.31 mM for ATP (ATP-diphosphate exchange reaction, pH 8, 37°C); Geobacillus stearothermophilus [Li 2003]
- 1.32 mM for L-canavanine (assay method, aminoacylation of [32P]-labelled transcript tRNA); Canavalia ensiformis [Igloi 2009]
- 1.35 mM for ATP (aminoacylation reaction, 4-fluorotryptophan-labeled enzyme); Escherichia coli [Zhang 1999]
- 1.4 mM for ATP (ATP-diphosphate exchange); Saccharomyces pastorianus [Gangloff 1976]
- 1.5 mM for 2'-deoxyadenosine 5'-triphosphate (NTP-diphosphate exchange); Escherichia coli [Gerlo 1982]
- 1.9 mM for ATP (NTP-diphosphate exchange); Escherichia coli [Gerlo 1982]
- 2 mM for ATP (ATP-diphosphate exchange, native enzyme); Escherichia coli [Eriani 1990]
- 2.5 mM for 2-Chloroadenosine 5'-triphosphate (aminoacylation); Escherichia coli [Gerlo 1982]
- 3 mM for 8-azaadenosine 5'-triphosphate (aminoacylation); Escherichia coli [Gerlo 1982]
- 3.3 mM for 8-azaadenosine 5'-triphosphate (NTP-diphosphate exchange); Escherichia coli [Gerlo 1982]
- 4.3 mM for ATP (aminoacylation, mutant enzyme); Escherichia coli [Eriani 1990]
- for 2-[5-Amino-2-(4-fluoro-phenyl)-6-oxo-6H-pyrimidin-1-yl]-N-(1-benzyl-2-oxo-2-thiazol-2-yl-ethyl)-acetamide (Km values for different tRNAArg variants); Saccharomyces cerevisiae [Sissler 1998]

kcat:
- effect on the turnover number of several variations of the tRNAArg sequence; Escherichia coli [Kiga 2001]
- turnover numbers for aminoacylation of various amino acids with tRNAArg-C-C-A and tRNAArg-C-C-A(3'NH2); Saccharomyces cerevisiae [Freist 1989]
- values for ATP and L-arginine for several mutants and revertants; Cricetulus griseus [Lazard 2000]
- values for different tRNAArg variants; Saccharomyces cerevisiae [Sissler 1998]
- 0.00016 s-1 for tRNAArg (25°C, pH 7.5, mammalian tRNAArg, aminoacylation); Cricetulus sp. [Guigou 2005]
- 0.0017 s-1 for tRNAArg(ACG) (tRNA from Escherichia coli, pH and temperature not specified in the publication); Escherichia coli [Aldinger 2012]
- 0.0045 s-1 for tRNAArg (25°C, pH 7.5, tRNAArg from Saccharomyces cerevisiae, aminoacylation); Cricetulus sp. [Guigou 2005]
- 0.02 s-1 for tRNAArg(ACG) (tRNA from Glycine max. pH and temperature not specified in the publication); Escherichia coli [Aldinger 2012]
- 0.026 s-1 for tRNAArg (pH 7.5, 50°C, recombinant MtArgRS); Methanothermobacter thermautotrophicus [Godinic-Mikulcic 2011]
- 0.03 s-1 for tRNAArg(ACG) (tRNA from Escherichia coli, pH and temperature not specified in the publication); Glycine max [Aldinger 2012]
- 0.034 s-1 for tRNAArg (pH 7.5, 50°C, recombinant MtArgRS in presence of recombinant MtSerRS); Methanothermobacter thermautotrophicus [Godinic-Mikulcic 2011]
- 0.04 s-1 for tRNAArg(ACG) (tRNA from Glycine max, pH and temperature not specified in the publication); Glycine max [Aldinger 2012]
- 0.055 s-1 for tRNAArg(ACG) (tRNA from Escherichia coli, pH and temperature not specified in the publication); Canavalia ensiformis [Aldinger 2012]
- 0.105 s-1 for tRNAArg(ACG) (tRNA from Glycine max, pH and temperature not specified in the publication); Canavalia ensiformis [Aldinger 2012]
- 0.215 s-1 for L-arginine (pH 7.5, 30°C, recombinant HIS-/thioredoxin-tagged enzyme); Canavalia ensiformis [Hogg 2008]
- 0.28 s-1 for ATP (37°C, pH 7.5, arginylation, full-length enzyme); Homo sapiens [Ling 2005]
- 0.32 s-1 for tRNAArg (37°C, pH 7.5, arginylation, full-length enzyme); Homo sapiens [Ling 2005]
- 0.337 s-1 for L-arginine (pH 7.5, 30°C, recombinant detagged enzyme); Canavalia ensiformis [Hogg 2008]
- 0.36 s-1 for tRNAArg (wild type enzyme, in 50 mM Tris-HCl (pH 7.5)); Homo sapiens [Zheng 2006]
- 0.41 s-1 for L-arginine (37°C, pH 7.5, arginylation, full-length enzyme); Homo sapiens [Ling 2005]
- 0.63 s-1 for Arg (aminoacylation of tRNAArg-C-C-A(3'NH2)); Saccharomyces cerevisiae [Freist 1989]
- 0.77 s-1 for ATP (37°C, pH 7.5, arginylation, mutant enzyme DELTA1-72); Homo sapiens [Ling 2005]
- 0.8 s-1 for tRNAArg (mutant enzyme DELTANhcArgRS, in 50 mM Tris-HCl (pH 7.5)); Homo sapiens [Zheng 2006]
- 0.81 s-1 for tRNAArg (37°C, pH 7.5, arginylation, mutant enzyme DELTA1-72); Homo sapiens [Ling 2005]
- 0.97 s-1 for L-arginine (37°C, pH 7.5, arginylation, mutant enzyme DELTA1-72); Homo sapiens [Ling 2005]
- 1.8 s-1 for tRNAArg (25°C, pH 7.5, native tRNAArg from beef liver, wild type enzyme); Cricetulus sp. [Guigou 2004]
- 15.5 s-1 for ATP (pH 7.5, 37°C, recombinant, truncated DELTANhcArgRS, absence of hemin); Homo sapiens [Yang 2010]
- 16.5 s-1 for tRNAArg (pH 7.5, 37°C, recombinant, truncated DELTANhcArgRS, absence of hemin, Escherichia coli tRNAArg); Homo sapiens [Yang 2010]
- 17 s-1 for tRNAArg (pH 7.5, 37°C); Escherichia coli [Kiga 2001]
- 17.9 s-1 for L-arginine (pH 7.5, 37°C, recombinant, truncated DELTANhcArgRS, absence of hemin); Homo sapiens [Yang 2010]
- 2-8 s-1 for tRNAArg (transfer RNA isoacceptor for arginine UCU); Escherichia coli [Yao 2004]
- 2.5 s-1 for tRNAArg (pH 7.5, 37°C, recombinant, truncated DELTANhcArgRS, presence of hemin, Escherichia coli tRNAArg); Homo sapiens [Yang 2010]
- 2.6 s-1 for tRNAArg (25°C, pH 7.5, native tRNAArg from beef liver, mutant enzyme DELTA1-73); Cricetulus sp. [Guigou 2004]
- 2.8 s-1 for tRNAArg (argS1 mutant, pH 7.5, 37°C); Escherichia coli [Kiga 2001]
- 21.9 s-1 for tRNAArg (transfer RNA isoacceptor for arginine UCU); Escherichia coli [Yao 2004]
- 26 s-1 for ATP (pH 7.4, 37ºC); Escherichia coli [Zhang 1998]
- 26 s-1 for tRNAArg (transfer RNA isoacceptor for arginine UCU); Escherichia coli [Yao 2004]
- 3.22 s-1 for Arg (aminoacylation of tRNAArg-C-C-A); Saccharomyces cerevisiae [Freist 1989]
- 3.4 s-1 for ATP (pH 7.5, 37°C, recombinant, truncated DELTANhcArgRS, presence of hemin); Homo sapiens [Yang 2010]
- 3.8 s-1 for L-arginine (pH 7.5, 37°C, recombinant, truncated DELTANhcArgRS, presence of hemin); Homo sapiens [Yang 2010]
- 5.6 s-1 for ATP (mutant W162A, pH 7.4, 37ºC); Escherichia coli [Zhang 1998]

kcat/KM:
- 14 mM-1 s-1 for tRNAArg(ACG) (tRNA from Escherichia coli, pH and temperature not specified in the publication); Glycine max [Aldinger 2012]
- 1700 mM-1 s-1 for tRNAArg (pH 7.5, 37°C, recombinant, truncated DELTANhcArgRS, absence of hemin, Escherichia coli tRNAArg); Homo sapiens [Yang 2010]
- 22.7 mM-1 s-1 for tRNAArg(ACG) (tRNA from Glycine max, pH and temperature not specified in the publication); Glycine max [Aldinger 2012]
- 25.2 mM-1 s-1 for tRNAArg(ACG) (tRNA from Escherichia coli, pH and temperature not specified in the publication); Canavalia ensiformis [Aldinger 2012]
- 2800 mM-1 s-1 for L-arginine (pH 7.5, 37°C, recombinant, truncated DELTANhcArgRS, absence of hemin); Homo sapiens [Yang 2010]
- 30 mM-1 s-1 for ATP (pH 7.5, 37°C, recombinant, truncated DELTANhcArgRS, absence of hemin); Homo sapiens [Yang 2010]
- 300 mM-1 s-1 for tRNAArg (pH 7.5, 37°C, recombinant, truncated DELTANhcArgRS, presence of hemin, Escherichia coli tRNAArg); Homo sapiens [Yang 2010]
- 4.8 mM-1 s-1 for tRNAArg(ACG) (tRNA from Glycine max. pH and temperature not specified in the publication); Escherichia coli [Aldinger 2012]
- 5.5 mM-1 s-1 for tRNAArg(ACG) (tRNA from Escherichia coli, pH and temperature not specified in the publication); Escherichia coli [Aldinger 2012]
- 500 mM-1 s-1 for L-arginine (pH 7.5, 37°C, recombinant, truncated DELTANhcArgRS, presence of hemin); Homo sapiens [Yang 2010]
- 6 mM-1 s-1 for ATP (pH 7.5, 37°C, recombinant, truncated DELTANhcArgRS, presence of hemin); Homo sapiens [Yang 2010]
- 75 mM-1 s-1 for tRNAArg(ACG) (tRNA from Glycine max, pH and temperature not specified in the publication); Canavalia ensiformis [Aldinger 2012]

Specific activity:
- K116G mutant displays very low activity compared to wild type enzyme; Thermus thermophilus [Sekine 2001]
- L-arginine, aminoacylation 100%; Canavalia ensiformis, Glycine max [Igloi 2009]
- L-canavanine, aminoacylation 15%; Canavalia ensiformis [Igloi 2009]
- L-canavanine, aminoacylation 45%; Glycine max [Igloi 2009]
- L-thioarginine, aminoacylation 82%; Glycine max [Igloi 2009]
- L-thioarginine, aminoacylation 90%; Canavalia ensiformis [Igloi 2009]
- activity for different mutants; Cricetulus griseus [Lazard 2000]
- activity of recombinant tagged and detagged enzyme; Canavalia ensiformis [Hogg 2008]
- comparison of aminoacylation activity of Escherichia coli ArgRS and human truncated DELTANhcArgRS in presence of hemin, overview; Homo sapiens [Yang 2010]
- incorporation of 4-fluorotryptophan has little effect on activity; Escherichia coli [Zhang 1999]
- mutant W162A displays 23% of the activity compared to the native enzyme; Escherichia coli [Zhang 1998]
- recombinant enzyme tagged with 10 tandem histidine residues at the N-terminus exhibits similar activity than the wild type enzyme, C-terminal tag inactivates the enzyme; Escherichia coli [Kiga 2001]
- 0.000609 µmol/min/mg; Mus musculus [Berg 1993]
- 0.00703 µmol/min/mg; Mycolicibacterium smegmatis [Char 1986]
- 0.286 µmol/min/mg (wild type enzyme, in 50 mM Tris-HCl (pH 7.5)); Homo sapiens [Zheng 2006]
- 0.715 µmol/min/mg (mutant enzyme DELTANhcArgRS, in 50 mM Tris-HCl (pH 7.5)); Homo sapiens [Zheng 2006]
- 4.984 µmol/min/mg; Escherichia coli [Charlier 1979]
- 9.5 µmol/min/mg; Rattus norvegicus [Deutscher 1982]

References:
[Thiebe 1983] Thiebe, R. Arginyl-tRNA synthetase from brewer's yeast. Purification, properties, and steady-state mechanism (1983), Eur. J. Biochem., 130, 517-524.
[Freist 1989] Freist, W.; Sternbach, H.; Cramer, F. Arginyl-tRNA synthetase from yeast. Discrimination between 20 amino acids in aminoacylation of tRNAArg-C-C-A and tRNAArg-C-C-A(3'NH2) (1989), Eur. J. Biochem., 186, 535-541.
[Berg 1993] Berg, B.H. Degradation of the arginyl-tRNA synthetase protein during purification by affinity chromatography on immobilized total tRNA and immobilized tRNA, specific for arginyl-tRNA synthetase (1993), Biochem. Mol. Biol. Int., 31, 219-228.
[Eriani 1990] Eriani, G.; Dirheimer, G.; Gangloff, J. Structure-function relationship of arginyl-tRNA synthetase from Escherichia coli: isolation and characterization of the argS mutation MA5002 (1990), Nucleic Acids Res., 18, 1475-1479.
[Parfait 1972] Parfait, R.; Grosjean, H. Arginyl-transfer ribonucleic-acid synthetase from Bacillus stearothermophilus. Purification, properties and mechanism of action (1972), Eur. J. Biochem., 30, 242-249.
[Williams 1973b] Williams, A.L.; Yem, D.W.; McGinnis, E.; Williams, L.S. Control of arginine biosynthesis in Escherichia coli: inhibition of arginyl-transfer ribonucleic acid synthetase activity (1973), J. Bacteriol., 115, 228-234.
[Gangloff 1976] Gangloff, J.; Schutz, A.; Dirheimer, G. Arginyl-tRNA synthetase from baker's yeast. Purification and some properties (1976), Eur. J. Biochem., 65, 177-182.
[Freist 1978] Freist, W.; Sternbach, H.; von der Haar, F.; Cramer, F. Threonyl-tRNA, lysyl-tRNA and arginyl-tRNA synthetases from baker's yeast. Substrate specificity with regard to ATP analogues (1978), Eur. J. Biochem., 84, 499-502.
[Gerlo 1979] Gerlo, E.; Charlier, J. Irreversible inactivation of arginyl-tRNA ligase by periodate-oxidized tRNA (1979), FEBS Lett., 99, 25-28.
[Charlier 1979] Charlier, J.; Gerlo, E. Arginyl-tRNA synthetase from Escherichia coli K12. Purification, properties, and sequence of substrate addition (1979), Biochemistry, 18, 3171-3178.
[Godeau 1980] Godeau, J.M. Arginyl-transfer ribonucleic acid synthetase of Bacillus stearothermophilus. Purification and kinetic analysis (1980), Eur. J. Biochem., 103, 169-177.
[Freist 1981] Freist, W.; Sternbach, H.; Cramer,F. Arginyl-tRNA synthetase from baker's yeast. Order of substrate addition and action of ATP analogs in aminoacylation reaction. Influence of pyrophosphate on the catalytic mechanism (1981), Eur. J. Biochem., 119, 477-482.
[Gerlo 1982] Gerlo, E.; Freist, W.; Charlier, J. Arginyl-tRNA synthetase from Escherichia coli K12: specificity with regard to ATP analogs and their magnesium complexes (1982), Hoppe-Seyler's Z. Physiol. Chem., 363, 365-373.
[Deutscher 1982] Deutscher, M.P.; Ni, R.C. Purification of a low molecular weight form of rat liver arginyl-tRNA synthetase (1982), J. Biol. Chem., 257, 6003-6006.
[Vellekamp 1985] Vellekamp, G.; Sihag, R.K.; Deutscher, M.P. Comparison of the complexed and free forms of rat liver arginyl-tRNA synthetase and origin of the free form (1985), J. Biol. Chem., 260, 9843-9847.
[Char 1986] Char, S.; Gopinathan, K.P. Arginyl-tRNA synthetase from Mycobacterium smegmatis SN2: purification and kinetic mechanism (1986), J. Biochem., 100, 349-357.
[Yao 2004] Yao, Y.N.; Zhang, Q.S.; Yan, X.Z.; Zhu, G.; Wang, E.D. Escherichia coli tRNA(4)(Arg)(UCU) induces a constrained conformation of the crucial Omega-loop of arginyl-tRNA synthetase (2004), Biochem. Biophys. Res. Commun., 313, 129-134.
[Li 2003] Li, J.; Yao, Y.N.; Liu, M.F.; Wang, E.D. Arginyl-tRNA synthetase with signature sequence KMSK from Bacillus stearothermophilus (2003), Biochem. J., 376, 773-779.
[Zhang 1998] Zhang, Q.S.; Wang, E.D.; Wang, Y.L. The role of tryptophan residues in Escherichia coli arginyl-tRNA synthetase (1998), Biochim. Biophys. Acta, 1387, 136-142.
[Kiga 2001] Kiga, D.; Sakamoto, K.; Sato, S.; Hirao, I.; Yokoyama, S. Shifted positioning of the anticodon nucleotide residues of amber suppressor tRNA species by Escherichia coli arginyl-tRNA synthetase (2001), Eur. J. Biochem., 268, 6207-6213.
[Sekine 2001] Sekine, S.; Shimada, A.; Nureki, O.; Cavarelli, J.; Moras, D.; Vassylyev, D.G.; Yokoyama, S. Crucial role of the high-loop lysine for the catalytic activity of arginyl-tRNA synthetase (2001), J. Biol. Chem., 276, 3723-3726.
[Lazard 2000] Lazard, M.; Agou, F.; Kerjan, P.; Mirande, M. The tRNA-dependent activation of arginine by arginyl-tRNA synthetase requires inter-domain communication (2000), J. Mol. Biol., 302, 991-1004.
[Zhang 1999] Zhang, Q.S.; Shen, L.; Wang, E.D.; Wang, Y.L. Biosynthesis and characterization of 4-fluorotryptophan-labeled Escherichia coli arginyl-tRNA synthetase (1999), J. Protein Chem., 18, 187-192.
[Shimada 2001b] Shimada, A.; Nureki, O.; Goto, M.; Takahashi, S.; Yokoyama, S. Structural and mutational studies of the recognition of the arginine tRNA-specific major identity element, A20, by arginyl-tRNA synthetase (2001), Proc. Natl. Acad. Sci. USA, 98, 13537-13542.
[Sissler 1998] Sissler, M.; Giege, R.; Florentz, C. The RNA sequence context defines the mechanistic routes by which yeast arginyl-tRNA synthetase charges tRNA (1998), RNA, 4, 647-657.
[Geslain 2000] Geslain, R.; Martin, F.; Delagoutte, B.; Cavarelli, J.; Gangloff, J.; Eriani, G. In vivo selection of lethal mutations reveals two functional domains in arginyl-tRNA synthetase (2000), RNA, 6, 434-448.
[Guigou 2004] Guigou, L.; Shalak, V.; Mirande, M. The tRNA-interacting factor p43 associates with mammalian arginyl-tRNA synthetase but does not modify its tRNA aminoacylation properties (2004), Biochemistry, 43, 4592-4600.
[Guigou 2005] Guigou, L.; Mirande, M. Determinants in tRNA for activation of arginyl-tRNA synthetase: evidence that tRNA flexibility is required for the induced-fit mechanism (2005), Biochemistry, 44, 16540-16548.
[Ling 2005] Ling, C.; Yao, Y.N.; Zheng, Y.G.; Wei, H.; Wang, L.; Wu, X.F.; Wang, E.D. The C-terminal appended domain of human cytosolic leucyl-tRNA synthetase is indispensable in its interaction with arginyl-tRNA synthetase in the multi-tRNA synthetase complex (2005), J. Biol. Chem., 280, 34755-34763.
[Zheng 2006] Zheng, Y.G.; Wei, H.; Ling, C.; Xu, M.G.; Wang, E.D. Two forms of human cytoplasmic arginyl-tRNA synthetase produced from two translation initiations by a single mRNA (2006), Biochemistry, 45, 1338-1344.
[Airas 2006] Airas, R.K. Analysis of the kinetic mechanism of arginyl-tRNA synthetase (2006), Biochim. Biophys. Acta, 1764, 307-319.
[Hogg 2008] Hogg, J.; Schiefermayr, E.; Schiltz, E.; Igloi, G.L. Expression and properties of arginyl-tRNA synthetase from jack bean (Canavalia ensiformis) (2008), Protein Expr. Purif., 61, 163-167.
[Igloi 2009] Igloi, G.L.; Schiefermayr, E. Amino acid discrimination by arginyl-tRNA synthetases as revealed by an examination of natural specificity variants (2009), FEBS J., 276, 1307-1318.
[Konno 2009] Konno, M.; Sumida, T.; Uchikawa, E.; Mori, Y.; Yanagisawa, T.; Sekine, S.; Yokoyama, S.; Yokoyama, S. Modeling of tRNA-assisted mechanism of Arg activation based on a structure of Arg-tRNA synthetase, tRNA, and an ATP analog (ANP) (2009), FEBS J., 276, 4763-4779.
[Anderson 2009] Anderson, L.L.; Mao, X.; Scott, B.A.; Crowder, C.M. Survival from hypoxia in C. elegans by inactivation of aminoacyl-tRNA synthetases (2009), Science, 323, 630-633.
[Yang 2010] Yang, F.; Xia, X.; Lei, H.Y.; Wang, E.D. Hemin binds to human cytoplasmic arginyl-tRNA synthetase and inhibits its catalytic activity (2010), J. Biol. Chem., 285, 39437-39446.
[Godinic-Mikulcic 2011] Godinic-Mikulcic, V.; Jaric, J.; Hausmann, C.D.; Ibba, M.; Weygand-Durasevic, I. An archaeal tRNA-synthetase complex that enhances aminoacylation under extreme conditions (2011), J. Biol. Chem., 286, 3396-3404.
[Aldinger 2012] Aldinger, C.A.; Leisinger, A.K.; Igloi, G.L. The influence of identity elements on the aminoacylation of tRNAArg by plant and Escherichia coli arginyl-tRNA synthetases (2012), FEBS J., 279, 3622-3638.
[Jain 2016] Jain, V.; Yogavel, M.; Sharma, A. Dimerization of arginyl-tRNA synthetase by free heme drives its inactivation in Plasmodium falciparum (2016), Structure, 24, 1476-1487 .